Drug: Tislelizumab (USAN/INN)
KEGG drug D11487
Also called: Tislelizumab (genetical recombination) (JAN); Tislelizumab-jsgr; Tevimbra (TN)

Properties
* Formula: C6410H9916N1686O2009S40
* Exact mass: 143935.4421
* Mol weight: 144024.08
* Type: Peptide Monoclonal antibody
* Sequence: (Heavy chain) QVQLQESGPG LVKPSETLSL TCTVSGFSLT SYGVHWIRQP PGKGLEWIGV IYADGSTNYN PSLKSRVTIS KDTSKNQVSL KLSSVTAADT AVYYCARAYG NYWYIDVWGQ GTTVTVSSAS TKGPSVFPLA PCSRSTSEST AALGCLVKDY FPEPVTVSWN SGALTSGVHT FPAVLQSSGL YSLSSVVTVP SSSLGTKTYT CNVDHKPSNT KVDKRVESKY GPPCPPCPAP PVAGGPSVFL FPPKPKDTLM ISRTPEVTCV VVAVSQEDPE VQFNWYVDGV EVHNAKTKPR EEQFNSTYRV VSVLTVVHQD WLNGKEYKCK VSNKGLPSSI EKTISKAKGQ PREPQVYTLP PSQEEMTKNQ VSLTCLVKGF YPSDIAVEWE SNGQPENNYK TTPPVLDSDG SFFLYSKLTV DKSRWQEGNV FSCSVMHEAL HNHYTQKSLS LSLGK (Light chain) DIVMTQSPDS LAVSLGERAT INCKSSESVS NDVAWYQQKP GQPPKLLINY AFHRFTGVPD RFSGSGYGTD FTLTISSLQA EDVAVYYCHQ AYSSPYTFGQ GTKLEIKRTV AAPSVFIFPP SDEQLKSGTA SVVCLLNNFY PREAKVQWKV DNALQSGNSQ ESVTEQDSKD STYSLSSTLT LSKADYEKHK VYACEVTHQG LSSPVTKSFN RGEC (Disulfide bridge: H22-H95, H132-L214, H145-H201, H224-H'224, H227-H'227, H259-H319, H365-H423, H'22-H'95, H'132-L'214, H'145-H'201, H'259-H'319, H'365-H'423, L23-L88, L134-L194, L'23-L'88, L'134-L'194)

Efficacy
* Antineoplastic, Anti-PD-1 antibody

Diseases
* Esophageal squamous cell carcinoma

Targets
* PDCD1 (PD1, CD279)

Pathways of the targets
* Cell adhesion molecule (CAM) interaction (hsa04514)
* T cell receptor signaling pathway (hsa04660)
* PD-L1 expression and PD-1 checkpoint pathway in cancer (hsa05235)

Class
* Antineoplastic
* DG02938  Immune checkpoint inhibitor

Classification
* Anatomical Therapeutic Chemical (ATC) classification > L ANTINEOPLASTIC AND IMMUNOMODULATING AGENTS > L01 ANTINEOPLASTIC AGENTS > L01F MONOCLONAL ANTIBODIES AND ANTIBODY DRUG CONJUGATES > L01FF PD-1/PD-L1 (Programmed cell death protein 1/death ligand 1) inhibitors > L01FF09 Tislelizumab
* USP drug classification > Antineoplastics > Monoclonal Antibody/Antibody-Drug Conjugate > Anti-PD1/PDL1 Antibodies > Tislelizumab
* Therapeutic category of drugs in Japan > 4  Agents affecting cellular function > 42  Antineoplastics > 429  Miscellaneous > 4291  Other Antitumors
* Drug groups > Antineoplastic > DG02938  Immune checkpoint inhibitor
* Drug classes > Antineoplastic > DG02938  Immune checkpoint inhibitor
* Target-based classification of drugs > Cell surface molecules and ligands > Other cell surface molecules > Immune checkpoints > PDCD1 (PD1, CD279)
* New drug approvals in the USA [br08319.html] > New molecular entities and new therapeutic biological products
* New drug approvals in Europe [br08329.html] > European public assessment reports (EPAR) authorised medicine
* New drug approvals in Japan [br08318.html] > Drugs with new active ingredients
* New drug approvals in the USA, Europe and Japan [br08328.html] > Approval dates by FDA, EMA and PMDA
* Pharmacogenomic biomarkers [br08341.html] > Somatic variations in targeted cancer therapies

Comment
* Treatment of Oesophageal squamous cell carcinoma
* Therapeutic category: 4291
* ATC code: L01FF09
* Product: D11487<JP/US>

Cross-references
* CAS: 1858168-59-8
* PubChem: 384585463
